Alpha-S1-casein (gene CSN1S1, UniProt P47710, HMDBP02186, locus 4q21.1); also called Casoxin-D

Organism: Homo sapiens
Location: Secreted
General function: Involved in transporter activity
Specific function: Casoxin D acts as opioid antagonist and has vasorelaxing activity mediated by bradykinin B1 receptors

Associated metabolites:
Calcium

Gene Ontology:
Component: extracellular region
Function: transporter activity
Process: establishment of localization; transport

References:
PMID 15489334, PMID 7619062, PMID 8192860, PMID 7749638, PMID 17646876, PMID 18847231, PMID 12919330, PMID 9050925